# rno-miR-181c-5p

Organism: Rattus norvegicus
Source: miRTarBase
Content: experimentally tested microRNA to target interactions; genes are those of the organism named

Repressed targets with strong evidence (2):
- mt-Co1 (cytochrome c oxidase I, mitochondrial): Luciferase reporter assay, Microarray, qRT-PCR, Western blot, FISH (site CATGGATGC); Luciferase reporter assay, Microarray, qRT-PCR, Western blot, FISH; PMID 22518031, 24810628
- Tlr4 (toll-like receptor 4): Luciferase reporter assay, qRT-PCR, Microarray, Western blot (site UCAUUUAAACUGAAGUGAAUGUU); PMID 25545945
